Organism: Vibrio cholerae serotype O1 (strain ATCC 39541 / Classical Ogawa 395 / O395)

Sub-pathway: carbamoyl phosphate from L-arginine
Step 1 of 2: Arginine deiminase, gene arcA (VC0395_A2842), UniProt A5F8P7, EC 3.5.3.6
  L-arginine + H2O = L-citrulline + NH4(+) [RHEA:19597]
  Location: Cytoplasm
  Evidence for the pathway: by sequence model

Pathway: L-arginine degradation via ADI pathway (amino-acid degradation) in Vibrio cholerae serotype O1 (strain ATCC 39541 / Classical Ogawa 395 / O395).
